Regulon: PaaR regulon
Species: Streptomyces scabiei 87.22
Database: RegPrecise 3
Biological process: Phenylacetic acid degradation
Effector: Phenylacetyl-CoA
Regulator family: TetR
Regulator locus tag: SCAB_45331
Regulog: PaaR - Streptomycetaceae
Regulator type: Transcription factor
Regulation mode: repressor
Size: 12 genes in 5 operons
Method: comparative genomics reconstruction; positions are relative to the first gene's start codon

Regulated operons:
Operon paaH-paaR
  Site: AGTAACCGAACGATCGGTCGGG at -74 (score 5.8)
  paaH (SCAB_45341): 3-hydroxybutyryl-CoA dehydrogenase (EC 1.1.1.157)
  paaR (SCAB_45331): Transcriptional regulator of phenylacetic acid degradation, TetR family
Operon paaZ
  Site: CCCGACCGATCGTTCGGTTACT at -155 (score 5.8)
  paaZ (SCAB_45351): Aldehyde dehydrogenase (EC 1.2.1.3), PaaZ
Operon paaK
  Sites: CCCAACCGACCATTCGTTCGGG at -184 (score 5.2); AGCAACCGAATGGTCGGTCGGC at -52 (score 5.5)
  paaK (SCAB_82261): Phenylacetate-coenzyme A ligase (EC 6.2.1.30)
Operon bkdA-bkdB-bkdC
  Site: AACGACCGAACAATCGGTAGGT at -77 (score 5.9)
  bkdA (SCAB_45311): Branched-chain alpha-keto acid dehydrogenase, E1 component, alpha subunit (EC 1.2.4.4)
  bkdB (SCAB_45301): Branched-chain alpha-keto acid dehydrogenase, E1 component, beta subunit (EC 1.2.4.4)
  bkdC (SCAB_45291): Dihydrolipoamide acyltransferase component of branched-chain alpha-keto acid dehydrogenase complex (EC 2.3.1.168)
Operon paaA-paaB-paaC-paaD-paaE
  Sites: GCCGACCGACCATTCGGTTGCT at -166 (score 5.5); CCCGAACGAATGGTCGGTTGGG at -34 (score 5.2)
  paaA (SCAB_82281): Phenylacetate-CoA oxygenase, PaaA subunit
  paaB (SCAB_82291): Phenylacetate-CoA oxygenase, PaaB subunit
  paaC (SCAB_82301): Phenylacetate-CoA oxygenase, PaaC subunit
  paaD (SCAB_82311): Phenylacetate-CoA oxygenase, PaaD subunit
  paaE (SCAB_82321): Phenylacetate-CoA oxygenase, PaaE subunit
